Type: chemical
Organism: Homo sapiens

Targets:
1. [this chemical] down-regulates CYP17A1 by chemical inhibition. Other

Regulator: abiraterone acetate
Identifier: CHEBI:68639